Automatic matches of the figure's words to Homo sapiens gene names (unchecked): GPI, GAPDH, GRB2, IGF1, IGF1R, IRS1, FOS, JUN, FADD, CASP8, CASP3, FAS, CAD

Caption: Schematic Representation of Potassium’s (K+) Role in Various Cellular Processes. (A) K+ interaction with hexokinase II (HKII) initiates glycolysis by converting glucose to glucose-6-phosphate (G6P). This segment traces the glycolytic pathway, showing the influence of K+ on key metabolic enzymes, including pyruvate kinase (PK), leading to pyruvate production and its metabolic outcomes in varying oxygen conditions. (B) The role of K+ in cell cycle regulation is depicted, beginning with the engagement of insulin-like growth factor 1 (IGF-1) with its receptor IGF-1R. Activation of PI3K/Akt and RAS/ERK pathways leads to K+ channel-mediated membrane hyperpolarization, affecting Ca2+ uptake and activating transcription factors that govern cell cycle progression. (C) K+ is depicted as an inhibitor of apoptosis, where elevated K+ levels suppress the activation of caspase-8 (Casp8) and the CAD enzyme, highlighting its role in inhibiting the apoptotic process. (D) K+’s control over cell volume changes during cancer cell migration is shown, with a focus on the polarized distribution of K+ channels and other ion channels at the cellular edges. The coordination of these channels is critical for facilitating cell migration, a vital process in cancer metastasis. The question mark indicates that the exact potassium channel is not known. Cartoon in Figure 1 was created with BioRender.com
Paper: Exploring the Role of Surface and Mitochondrial ATP-Sensitive Potassium Channels in Cancer: From Cellular Functions to Therapeutic Potentials. Dong-Oh Moon, et al. Int J Mol Sci. 2024 Feb;25(4). PMC10888650, F1
Pathway figure: Potassium’s (K+) Role in Various Cellular Processes
